OR9Q2: pathway-derived functional interactions
Reactome functional interaction network. Organism: Homo sapiens.

OR9Q2 is acted on by [activation] REEP1.
OR9Q2 is functionally linked, without direction, to [same complex, shared input] RTP1, RTP2.